Complex: 26S proteasome complex
Organism: Schizosaccharomyces pombe 972h-
Complex Portal accession: CPX-9077

Multi-enzyme complex that functions as the primary degradation machinery for the selective turnover of surplus or damaged proteins within the cell. Proteins targeted for degradation are covalently labeled with polyubiquitin chains which are recognized and removed by the proteasome. The core contains the protease active sites (chymotrypsin-like, trypsin-like and peptidylglutamyl-peptide hydrolyzing) that perform the proteolysis reactions in an internal chamber. The regulatory particles act as a discriminating gateway for potential substrates. The base drives the mechanical substrate unfolding and translocation of the unstructured polypeptides into the degradation chamber of the core peptidase. The lid contains the deubiquitinating enzyme (DUB) that cleaves polyubiquitin chains from targeted substrates as an essential step in proteasomal substrate processing.

Properties: A cylindrical 20S core is composed of four heteroheptameric rings. The two inner beta-rings contain the six proteolytic sites where substrates are cleaved; each ring has caspase-like, trypsin-like, and chymotrypsin-like activity. The two outer rings consist of alpha-subunits, which act as gatekeepers, controlling the accessibility of substrates into the catalytically active beta-chamber

Gene Ontology: proteasome complex (GO:0000502); proteasomal protein catabolic process (GO:0010498); threonine-type endopeptidase activity (GO:0004298)

Components:
- tbp1 (26S proteasome regulatory subunit 6A, UniProt O14126)
- rpn15 (26S proteasome complex subunit rpn15, UniProt O14140)
- SPAC6G10.04c (Probable proteasome subunit alpha type-6, UniProt O14250)
- rpn3 (Probable 26S proteasome regulatory subunit rpn3, UniProt O42897)
- rpt1 (26S proteasome regulatory subunit 7 homolog, UniProt O42931)
- pre3 (Probable proteasome subunit beta type-1, UniProt O43063)
- pre10 (Probable proteasome subunit alpha type-7, UniProt O59770)
- rpn8 (26S proteasome regulatory subunit rpn8, UniProt O74440)
- rpt4 (Probable 26S proteasome subunit rpt4, UniProt O74445)
- rpn2 (26S proteasome regulatory subunit rpn2, UniProt O74762)
- rpt3 (26S proteasome regulatory subunit 6B homolog, UniProt O74894)
- rpn10 (26S proteasome regulatory subunit rpn10, UniProt O94444)
- SPBC646.16 (Probable proteasome subunit alpha type-1, UniProt O94517)
- pre8 (Probable proteasome subunit alpha type-2, UniProt O94579)
- rpn501 (26S proteasome regulatory subunit rpn501, UniProt P0CU17)
- rpn502 (26S proteasome regulatory subunit rpn502, UniProt P0CU18)
- pts1 (Probable proteasome subunit beta type-5, UniProt P30655)
- mts2 (26S proteasome regulatory subunit 4 homolog, UniProt P36612)
- let1 (26S proteasome regulatory subunit 8 homolog, UniProt P41836)
- rpn11 (26S proteasome regulatory subunit rpn11, UniProt P41878)
- rpn12 (26S proteasome regulatory subunit rpn12, UniProt P50524)
- rpn1 (26S proteasome regulatory subunit rpn1, UniProt P87048)
- SPAC13C5.01c (Probable proteasome subunit alpha type-3, UniProt Q09682)
- SPAC31A2.04c (Probable proteasome subunit beta type-4, UniProt Q09720)
- pup1 (Probable proteasome subunit beta type-2, UniProt Q09841)
- uch1 (Probable ubiquitin carboxyl-terminal hydrolase 1, UniProt Q10171)
- pre6 (Probable proteasome subunit alpha type-4, UniProt Q10329)
- rpn7 (26S proteasome regulatory subunit rpn7, UniProt Q10335)
- ubp6 (Ubiquitin carboxyl-terminal hydrolase 6, UniProt Q92353)
- ecm29 (Proteasome component ecm29, UniProt Q9P7H8)
- rpn6 (Probable 26S proteasome regulatory subunit rpn6, UniProt Q9P7S2)
- pam1 (Probable proteasome subunit beta type-6, UniProt Q9UQY2)
- rpn9 (Probable 26S proteasome regulatory subunit rpn9, UniProt Q9US13)
- rpn1302 (Proteasomal ubiquitin receptor ADRM1 homolog rpn1302, UniProt Q9USM1)
- SPBC577.10 (Probable proteasome subunit beta type-7, UniProt Q9USQ9)
- pup2 (Probable proteasome subunit alpha type-5, UniProt Q9UT97)
- uch2 (Ubiquitin carboxyl-terminal hydrolase 2, UniProt Q9UUB6)
- pup3 (Probable proteasome subunit beta type-3, UniProt Q9Y7T8)
- rpn1301 (Proteasomal ubiquitin receptor ADRM1 homolog rpn1301, UniProt Q9Y7Y6)

EC: 3.4.25.1
Evidence: biological system reconstruction evidence based on inference from background scientific knowledge used in manual assertion (ECO:0005547)
References: PMID 20838651